# BCL10-CARD11-DPP4-IKBKB complex

Organism: Homo sapiens
Source: CORUM
Cell line: T-cells
Purification: coimmunoprecipitation
Reference: PMID 17287217

CD26 (DPP4) is a widely distributed 110-kDa cell surface glycoprotein with an important role in T-cell costimulation. Ligation of CD26 by caveolin-1 recruits a complex consisting of CD26, CARMA1, Bcl10, and IkappaB kinase to lipid rafts. Ligation of CD26 by caveolin-1 induces T-cell proliferation and NF-kappaB activation in a T-cell receptor/CD3-dependent manner. The cytoplasmic tail of CD26 interacts with CARMA1 in T-cells, resulting in signaling events that lead to NF-kappaB activation.

Subunits (4):
- BCL10 (BCL10 immune signaling adaptor): B-cell lymphoma/leukemia 10
- CARD11 (caspase recruitment domain family member 11): Caspase recruitment domain-containing protein 11
- DPP4 (dipeptidyl peptidase 4): Dipeptidyl peptidase 4
- IKBKB (inhibitor of nuclear factor kappa B kinase subunit beta): Inhibitor of nuclear factor kappa-B kinase subunit beta

Synonyms: BCL10-CARMA1-CD26-IKKbeta complex
Functions: T cell costimulation; membrane raft
